EC 4.2.1.B9: colneleic acid/etheroleic acid synthase (BRENDA)
Reaction: (9S,10E,12Z)-9-hydroperoxy-10,12-octadecadienoate = (8E)-9-[(1E,3Z)-nona-1,3-dien-1-yloxy]non-8-enoate + H2O
Class: Lyases > Carbon-oxygen lyases > Hydro-lyases
Synonyms: 13/9-DES, 13/9-divinyl ether synthase, 9/13-DES, 9/13-divinyl ether synthase, etheroleic acid/colneleic acid synthase, More
MetaCyc pathways: divinyl ether biosynthesis I; divinyl ether biosynthesis II

Protein:
- CYP74 (Q2WE96); Allium sativum [Stumpe 2008]

Natural substrates and products:
- (9Z,11E,13S)-13-hydroperoxy-9,11-octadecadienoate -> (9Z,11E)-12-[(1E)-hex-1-en-1-yloxy]dodeca-9,11-dienoic acid + H2O (the prominent divinyl ether in garlic is the 13-lipoxygenase-derived etheroleic acid. Expression in Arabidopsis shows that 9-lipoxygenase-derived colnelenic acid dominates 24 h after wounding; product: i.e. etheroleic acid); Allium sativum [Stumpe 2008]

Substrates and products:
- (9S,10E,12Z)-9-hydroperoxy-10,12-octadecadienoate -> (8E)-9-[(1E,3Z)-nona-1,3-dien-1-yloxy]non-8-enoate + H2O (product: i.e. colneleate); Allium sativum [Stumpe 2008]
- (9S,10E,12Z,15Z)-9-hydroperoxy-10,12,15-octadecatrienoate -> (8Z)-9-[(1E,3Z)-nona-1,3-dien-1-yloxy]non-8-enoate + H2O (product: i.e. colnelenate); Allium sativum [Stumpe 2008]
- (9Z,11E,13S)-13-hydroperoxy-9,11-octadecadienoate -> (9Z,11E)-12-[(1E)-hex-1-en-1-yloxy]dodeca-9,11-dienoate + H2O (product: i.e. etheroleate); Allium sativum [Stumpe 2008]
- (9Z,11E,13S,15Z)-13-hydroperoxy-9,11,15-octadecatrienoate -> (9Z,11E)-12-[(1E,3Z)-hexa-1,3-dien-1-yloxy]dodeca-9,11-dienoate + H2O (product: i.e. etherolenate); Allium sativum [Stumpe 2008]

Cofactors:
- heme (cytochrome P450); Allium sativum [Stumpe 2008]

KM:
- the KM-value for (9Z,11E,13S)-13-hydroperoxy-9,11-octadecadienoate is above 0.1 mM; Allium sativum [Stumpe 2008]
- 0.01 mM for 13-hydroperoxy-octadecatrienoate (pH 7.0); Allium sativum [Stumpe 2008]
- 0.02 mM for (9S,10E,12Z,15Z)-9-hydroperoxy-10,12,15-octadecatrienoate (pH 7.0); Allium sativum [Stumpe 2008]
- 0.03 mM for (9S,10E,12Z)-9-hydroperoxy-10,12-octadecadienoate (pH 7.0); Allium sativum [Stumpe 2008]

kcat:
- 10 s-1 for (9S,10E,12Z,15Z)-9-hydroperoxy-10,12,15-octadecatrienoate (pH 7.0); Allium sativum [Stumpe 2008]
- 40 s-1 for (9Z,11E,13S)-13-hydroperoxy-9,11-octadecadienoate (pH 7.0); Allium sativum [Stumpe 2008]
- 550 s-1 for (9Z,11E,13S)-13-hydroperoxy-9,11-octadecadienoate (pH 7.0); Allium sativum [Stumpe 2008]
- 70 s-1 for (9S,10E,12Z)-9-hydroperoxy-10,12-octadecadienoate (pH 7.0); Allium sativum [Stumpe 2008]

kcat/KM:
- 2333 mM-1 s-1 for (9S,10E,12Z)-9-hydroperoxy-10,12-octadecadienoate (pH 7.0); Allium sativum [Stumpe 2008]
- 4000 mM-1 s-1 for 13-hydroperoxy-octadecatrienoate (pH 7.0); Allium sativum [Stumpe 2008]
- 4400 mM-1 s-1 for (9Z,11E,13S)-13-hydroperoxy-9,11-octadecadienoate (pH 7.0); Allium sativum [Stumpe 2008]
- 500 mM-1 s-1 for (9S,10E,12Z,15Z)-9-hydroperoxy-10,12,15-octadecatrienoate (pH 7.0); Allium sativum [Stumpe 2008]

Expression:
- up-regulated (by exogenous application of salicylic acid and sorbitol, but not by methyljasmonate, the transcript is induced in leaves); Allium sativum [Stumpe 2008]

Localisation:
- plastid; Allium sativum [Stumpe 2008]

Source tissue:
- bulb (transcripts predominant in below-ground organs of garlic. By exogenous application of salicylic acid and sorbitol, but not by methyljasmonate, the transcript is also induced in leaves); Allium sativum [Stumpe 2008]
- leaf (hardly detectable in leaves, transcripts are predominant in below-ground organs of garlic. By exogenous application of salicylic acid and sorbitol, but not by methyljasmonate, the transcript is also induced in leaves); Allium sativum [Stumpe 2008]
- root (transcripts predominant in below-ground organs of garlic. By exogenous application of salicylic acid and sorbitol, but not by methyljasmonate, the transcript is also induced in leaves); Allium sativum [Stumpe 2008]

Subunits:
- x * 52800, calculated from sequence; Allium sativum [Stumpe 2008]

Molecular weight:
- 52800 Da (x * 52800, calculated from sequence); Allium sativum [Stumpe 2008]
- 52840 Da (deduced from amino acid sequence); Allium sativum [Stumpe 2008]

pH optimum:
- 7 (assay at); Allium sativum [Stumpe 2008]

Cloning:
- expression in Escherichia coli. Expression in Arabidopsis shows that 9-lipoxygenase-derived colnelenic acid dominates 24 h after wounding; Allium sativum [Stumpe 2008]

Names used:
- member of the CYP74D subfamily; Allium sativum [Stumpe 2008]
- 13/9-DES; Allium sativum [Stumpe 2008]
- 13/9-divinyl ether synthase; Allium sativum [Stumpe 2008]
- 9/13-DES; Allium sativum [Stumpe 2008]
- 9/13-divinyl ether synthase; Allium sativum [Stumpe 2008]
- etheroleic acid/colneleic acid synthase; Allium sativum [Stumpe 2008]

References:
[Stumpe 2008] Stumpe, M.; Carsjens, J.G.; G๖bel, C.; Feussner, I. Divinyl ether synthesis in garlic bulbs (2008), J. Exp. Bot., 59, 907-915.